# The Filamentous Phage g3p Channel-Forming Protein (FP-g3p) Family (TC 1.B.53)

Transporter Classification Database family. Class 1: Channels/Pores; subclass 1.B: β-Barrel Porins.

The Gene 3 products, g3p proteins of filamentous phages f1, fd and M13, are members of the phage coat A superfamily. They form pores in the outer membranes of the host bacteria. The pores have similar conformations as the porins, OmpF and OmpC. The C-terminal domain of TolA may interact with the N-terminus of g3p to transport the DNA of the filamentous phage into the cytoplasm of the host cell. The high resolution (1.9 Å) structures of the first two domains have been solved (Holliger et al. 1999).

g3p proteins contain a pentapeptide repeat, GGGSE, tandemly repeated 3 times. These proteins consist of 3 domains, N1, N2 and CT. N2 interacts with the F pilus while N1 (connected to N2 by a flexible glycine-rich linker as cited above) forms a complex with the C-terminal domain of TolA during infection. It has a single putative C-terminal TMS.

The filamentous phages are very different from all non filamentous phage and show no constituents with sequence similarities between these two groups of phage.

g3p brings the DNA to the cytoplasmic membrane and then forms the pore in the cytoplasmic membrane for DNA transport. Thus, the pmf probably plays a role in DNA uptake. An unfolding reaction activates the gene-3-protein, g3p, of the filamentous phage fd for its function during the infection of Escherichia coli (Eckert and Schmid, 2007). Before infection, the gene-3-protein is in a fully folded locked form, in which the binding site for the phage receptor TolA is buried at the domain interface. To expose this binding site, the gene-3-protein must be activated. Cis-to-trans isomerization at Pro213 in the hinge region between the two domains of gp3 is a key step of activation. Pro213 isomerization destabilizes the protein and leads to a loss of folded structure, presumably in the hinge region. The partially unfolded form of the gene-3-protein is metastable, and trans-Pro213 arrests the protein in this activated form for an extended time, long enough to find the receptor TolA. The partial unfolding and its timing by prolyl isomerization are essential for the biological function (Eckert and Schmid, 2007).

The generalized reactions catalyzed by filamentous phage g3p proteins are:

g3p (phage coat) + DNA (phage particles) ↔ g3p (bacterial envelope) + DNA (bacterial cytoplasm)